iECs_1301: Intracellular demand
Organism: Escherichia coli O157:H7 str. Sakai
7 reactions.

Boundary reactions, cytosol, leaves the system: P-Cresol; 5'-deoxyribose; Aminoacetaldehyde; S-Adenosyl-4-methylthio-2-oxobutanoate; (2R,4S)-2-methyl-2,3,3,4-tetrahydroxytetrahydrofuran; Oxamate.
Boundary reactions, periplasm, leaves the system: 2 3 2'3' Tetrakis beta hydroxymyristoyl D glucosaminyl 1 6 beta D glucosamine 1 4' bisphosphate.